Automatic matches of the figure's words to Homo sapiens gene names (unchecked): AREG, CDC42, EGFR, EREG, JAK1, PDK1, STAT3

Caption: The EGFR roles in IECs proliferation and gut regeneration. This image highlights the various ways EGFR contributes to IEC proliferation and gut regeneration. Here's a breakdown of the mechanisms: A EGF-EGFR Binding: High levels of EGFR and its ligand EGF are found in epithelial intestinal cells. EGF binding to EGFR triggers proliferation both directly and indirectly. Directly, EGFR signaling activation induces phosphorylation of the nuclear repressor factor Capicua, promoting its translocation into the cytoplasm, and the consequent transcription of cell cycle regulators, such as Cdc25 and Cyclin E. Indirectly, EGFR leads to the activation of Pnt and ETZ transcription factors involved in the mitochondrial biogenesis pathways. B EGFR Internalization and Activation: Following gut injury (e.g., from radiation), a protein called Cdc42 interacts with clathrin in the endocytosis complex, favoring EGFR internalization and activation of downstream signaling pathways, that ultimately lead to cellular proliferation and tissue regeneration. C YAP and EGFR Signaling: YAP is another interactor of EGFR. YAP induces EGFR signaling by promoting the production of a growth factor called EREG in the surrounding tissue (stroma). EREG can then bind to EGFR, further controlling the balance between proliferating IECs and the differentiation of these cells into mature intestinal epithelial cells. D Heat Stress and EGFR: Heat stress disrupts EGFR signaling pathways, leading to the shedding of cells and ultimately to a breakdown of the intestinal barrier
Paper: EGF receptor in organ development, tissue homeostasis and regeneration. Claudia Tito, et al. J Biomed Sci. 2025;32(NA). PMC11837477, F4
Pathway figure: EGFR roles in IECs proliferation and gut regeneration
